GABA (made or released through SLC32A1+GAD2)
Organism: Homo sapiens

Receptors in cell-cell communication lists:
- GABBR1 (Gamma-aminobutyric acid type B receptor subunit 1): listed by CellPhoneDB v5; Signaling by GABA; ligand-receptor
- GABBR2 (Gamma-aminobutyric acid type B receptor subunit 2): listed by CellPhoneDB v5; Signaling by GABA; ligand-receptor
- GABRA1+GABRB2: listed by CellPhoneDB v5; Signaling by GABA; ligand-receptor
- GABRA1+GABRB2+GABRD: listed by CellPhoneDB v5; Signaling by GABA; ligand-receptor
- GABRA1+GABRB2+GABRG2: listed by CellPhoneDB v5; Signaling by GABA; ligand-receptor
- GABRA1+GABRB3: listed by CellPhoneDB v5; Signaling by GABA; ligand-receptor
- GABRA1+GABRB3+GABRG2: listed by CellPhoneDB v5; Signaling by GABA; ligand-receptor
- GABRA2+GABRB3+GABRG2: listed by CellPhoneDB v5; Signaling by GABA; ligand-receptor
- GABRA3+GABRB3+GABRE: listed by CellPhoneDB v5; Signaling by GABA; ligand-receptor
- GABRA3+GABRB3+GABRG2: listed by CellPhoneDB v5; Signaling by GABA; ligand-receptor
- GABRA3+GABRB3+GABRQ: listed by CellPhoneDB v5; Signaling by GABA; ligand-receptor
- GABRA4+GABRB2+GABRD: listed by CellPhoneDB v5; Signaling by GABA; ligand-receptor
- GABRA4+GABRB3+GABRD: listed by CellPhoneDB v5; Signaling by GABA; ligand-receptor
- GABRA4+GABRB3+GABRG2: listed by CellPhoneDB v5; Signaling by GABA; ligand-receptor
- GABRA5+GABRB3+GABRG2: listed by CellPhoneDB v5; Signaling by GABA; ligand-receptor
- GABRA6+GABRB3+GABRD: listed by CellPhoneDB v5; Signaling by GABA; ligand-receptor
- GABRA6+GABRB3+GABRG2: listed by CellPhoneDB v5; Signaling by GABA; ligand-receptor